Class: enzyme

Ligands:
- ML315 (inhibitor, inhibition; pIC50 7.2; human; PMID 23642479)
- MW01 (inhibitor, inhibition; pIC50 7.8; human; PMID 37506701)
- MW05 (inhibitor, inhibition; pIC50 6.5; human; PMID 37506701)
- compound 17 [PMID: 23642479] (inhibitor, inhibition; pIC50 8.4; human; PMID 23642479)
- compound 3b [PMID: 23454515] (inhibitor, inhibition; pIC50 7.2; mouse; PMID 23454515)
- kinase inhibitor 2 [PMID: 30199702] (inhibitor, inhibition, non-selective; pIC50 7.1; human; PMID 30199702)
- tomivosertib (inhibitor, inhibition; pIC50 6.1; human; PMID 29526098)

Target: CDC like kinase 4
Family: CLK family
Genes: human CLK4; mouse Clk4; rat Clk4